# Isocarbamid
KEGG compound C19047

Properties
Formula: C8H15N3O2
Exact mass: 185.1164
Mol weight: 185.2236

Classification
Pesticides > Obsolete pesticides > Herbicides > Amide herbicides

Cross-references
CAS: 30979-48-7
PubChem: 124489719
ChEBI: 82174
